One subsystem of iCstr1116FB23 (BioModels MODEL2304270004), a genome-scale metabolic model of Corynebacterium striatum: 2 reactions and 2 genes.

reaction | equation | compartment | EC | gene rule | PMID
Glycerol 3 phosphate dehydrogenase  NAD | Dihydroxyacetone phosphate + H+ + NADH ⇌ Glycerol 3-phosphate + NAD+ | default | 1.1.1.8, 1.1.1.94 | I6I73_01890 | -
Glycerophosphodiester phosphodiesterase (Glycerophosphoethanolamine) | Sn-Glycero-3-phosphoethanolamine + H2O → Ethanolamine + Glycerol 3-phosphate + H+ | default | 3.1.4.2, 3.1.4.46 | I6I73_08680 | -

Genes: I6I73_01890, I6I73_08680

Subsystem: Glycerophospholipid metabolism